MNXR151220: long-chain-fatty-acid--[acyl-carrier-protein] ligase

Reaction: diphosphate (MNXM11) + AMP (MNXM728294) + O-(S-tetradecanoylpantetheine-4'-phosphoryl)-L-serine residue (MNXM728549) = tetradecanoate (MNXM314) + ATP (MNXM3) + a soluble [acyl-carrier protein] (MNXM740695)
Mass and charge balanced.
Compounds:
- diphosphate (MNXM11; chebi:33019), HO7P2, charge -3, SMILES [H]OP(=O)([O-])OP(=O)([O-])[O-]
- AMP (MNXM728294; chebi:456215), C10H12N5O7P, charge -2, SMILES NC1=NC=NC2=C1N=CN2[C@@H]1O[C@H](COP(=O)([O-])[O-])[C@@H](O)[C@H]1O
- O-(S-tetradecanoylpantetheine-4'-phosphoryl)-L-serine residue (MNXM728549; chebi:78477), C28H51N3O9PS*2, charge -1, SMILES [*]N[C@@H](COP(=O)([O-])OCC(C)(C)[C@@H](O)C(=O)NCCC(=O)NCCSC(=O)CCCCCCCCCCCCC)C([*])=O
- tetradecanoate (MNXM314; chebi:30807), C14H27O2, charge -1, SMILES CCCCCCCCCCCCCC(=O)[O-]
- ATP (MNXM3; chebi:30616), C10H12N5O13P3, charge -4, SMILES NC1=NC=NC2=C1N=CN2[C@@H]1O[C@H](COP(=O)([O-])OP(=O)([O-])OP(=O)([O-])[O-])[C@@H](O)[C@H]1O
- a soluble [acyl-carrier protein] (MNXM740695; metacycM:ACP), C14H25N3O8PS*2, charge -1, SMILES [*]N[C@@H](COP(=O)([O-])OCC(C)(C)[C@@H](O)C(=O)NCCC(=O)NCCS)C([*])=O
EC numbers: 6.2.1.20 (long-chain-fatty-acid--[acyl-carrier-protein] ligase)

The same reaction in each source database:
- MetaCyc RXN-13266: tetradecanoate + a soluble [acyl-carrier protein] + ATP => a myristoyl-[acp] + AMP + diphosphate
